# LutR regulon

Organism: Anoxybacillus flavithermus WK1
Source: RegPrecise 3
Regulator type: Transcription factor
Regulation mode: repressor
Size: 5 genes in 3 operons
Method: comparative genomics reconstruction; positions are relative to the first gene's start codon

Regulated operons:
- lutR. Site: ACAATCATCTGATGAGTAT at -112 (score 4.9). Genes: lutR (Aflv_2010): Transcriptional regulator of L-lactate utilization, GntR family.
- lutP. Site: ATACTCATCAGATGATTGT at -73 (score 5.1). Genes: lutP (Aflv_2011): L-lactate permease.
- lutA-lutB-lutC. Site: TTAATCATCAGATGACCGG at -83 (score 5.6). Genes: lutA (Aflv_2009): Predicted L-lactate dehydrogenase, Fe-S oxidoreductase subunit; lutB (Aflv_2008): Predicted L-lactate dehydrogenase, Iron-sulfur cluster-binding subunit; lutC (Aflv_2007): Predicted L-lactate dehydrogenase, hypothetical protein subunit.

Biological process: Lactate utilization
Effector: L-lactate
Regulator family: GntR/Others
Regulator locus tag: Aflv_2010
Regulog: LutR - Bacillales
